a holo [hydroxymethylbilane synthase] ES intermediate (cpd45345) in ModelSEED biochemistry

formula C33H33N4O13R2S, charge -5; SMILES *[NH2+][C@@H](CSCc1[nH]c(Cc2[nH]c(Cc3[nH]cc(CCC(=O)[O-])c3CC(=O)[O-])c(CCC(=O)[O-])c2CC(=O)[O-])c(CCC(=O)[O-])c1CC(=O)[O-])C(*)=O

MetaCyc Hydroxymethylbilane-Synthase-ES

Formed in:
- Porphobilinogen + a holo-[hydroxymethylbilane synthase] <=> NH3 + a holo [hydroxymethylbilane synthase] ES intermediate (rxn58474)
Consumed in:
- Porphobilinogen + a holo [hydroxymethylbilane synthase] ES intermediate <=> NH3 + a [hydroxymethylbilane synthase] ES2 intermediate (rxn59724)